Reaction catalysed:
- a 1,2-diacyl-sn-glycerol + CTP = a 1,2-diacyl-sn-glycero-3-phosphate + CDP + H(+)
Rhea reactions: a 1,2-diacyl-sn-glycerol + CTP = a 1,2-diacyl-sn-glycero-3-phosphate + CDP + H(+) (RHEA:25948)
Cofactors recorded on its proteins: Ca(2+) (3), Mg(2+) (3)

Swiss-Prot proteins (3 in 3 organisms):
- Eremothecium gossypii (strain ATCC 10895 / CBS 109.51 / FGSC 9923 / NRRL Y-1056) (Yeast) (Ashbya gossypii): DGK1 (Q753I3)
- Saccharomyces cerevisiae (strain ATCC 204508 / S288c) (Baker's yeast): DGK1 (Q12382)
- Schizosaccharomyces pombe (strain 972 / ATCC 24843) (Fission yeast): ptp4 (P87170)

This is EC 2.7.1.174, diacylglycerol kinase (CTP).
Other names: CTP-dependent diacylglycerol kinase; DAG kinase; diacylglycerol kinase (CTP dependent); diglyceride kinase
Class: Transferases (EC 2.-.-.-) > Transferring phosphorus-containing groups (EC 2.7.-.-) > Phosphotransferases with an alcohol group as acceptor (EC 2.7.1.-)
Comments:
- Involved in synthesis of membrane phospholipids and the neutral lipid triacylglycerol.
- Unlike the diacylglycerol kinases from bacteria, plants, and animals (cf. EC 2.7.1.107), the enzyme from Saccharomyces cerevisiae utilizes CTP.
- The enzyme can also use dCTP, but not ATP, GTP or UTP.
- Formerly EC 2.7.1.n5.
